MNXR179340: GLUTAMATE-DEHYDROGENASE-(NAD(P)+)-RXN-(NAD)

Reaction: NADH + 2-oxoglutarate + NH4(+) = L-glutamate + NAD(+)
Not balanced or not checked.
Compounds:
- NADH (MNXM10; chebi:57945), C21H27N7O14P2, charge -2, SMILES NC(=O)C1=CN([C@@H]2O[C@H](COP(=O)([O-])OP(=O)([O-])OC[C@H]3O[C@@H](N4C=NC5=C4N=CN=C5N)[C@H](O)[C@@H]3O)[C@@H](O)[C@H]2O)C=CC1
- 2-oxoglutarate (MNXM1368744; chebi:16810), C5H4O5, charge -2, SMILES O=C([O-])CCC(=O)C(=O)[O-]
- NH4(+) (MNXM729302; chebi:28938), H4N, charge 1, SMILES [H][N+]([H])([H])[H]
- L-glutamate (MNXM741173; chebi:29985), C5H8NO4, charge -1, SMILES [NH3+][C@@H](CCC(=O)[O-])C(=O)[O-]
- NAD(+) (MNXM8; chebi:57540), C21H26N7O14P2, charge -1, SMILES NC(=O)C1=CC=C[N+]([C@@H]2O[C@H](COP(=O)([O-])OP(=O)([O-])OC[C@H]3O[C@@H](N4C=NC5=C4N=CN=C5N)[C@H](O)[C@@H]3O)[C@@H](O)[C@H]2O)=C1

The same reaction in each source database:
- ModelSEED rxn30678 (GLUTAMATE-DEHYDROGENASE-(NAD(P)+)-RXN-(NAD); reac_363): NAD + L-Glutamate = NADH + NH3 + 2-Oxoglutarate
